O-phospho-L-seryl-[protein] (cpd42159) in ModelSEED biochemistry

Formed in:
- ATP + L-seryl-[protein] <=> ADP + H+ + O-phospho-L-seryl-[protein] (rxn49177)
- GTP + L-seryl-[protein] <=> GDP + H+ + O-phospho-L-seryl-[protein] (rxn55585)
- D-glucose-1,6-biphosphate + L-seryl-[protein] <=> alpha-D-Glucose 6-phosphate + O-phospho-L-seryl-[protein] (rxn56590)
Consumed in:
- H2O + O-phospho-L-seryl-[protein] <=> Phosphate + L-seryl-[protein] (rxn49363)
- 5-PP-InsP5 + O-phospho-L-seryl-[protein] <=> Phytate + O-diphospho-L-seryl-[protein] (rxn55604)
- Glucose-1-phosphate + O-phospho-L-seryl-[protein] <=> D-glucose-1,6-biphosphate + L-seryl-[protein] (rxn56589)